A drive for UDP-N-acetylglucosamine biosynthesis with low-level spore wall production
Transcriptomic profiling of host-parasite interactions in the microsporidian Trachipleistophora hominis. Andrew K. Watson, et al. BMC Genomics. 2015;16:983. PMC4654818, F4

A drive for UDP-N-acetylglucosamine biosynthesis with low-level spore wall production. The heatmap shows the levels of expression of genes within the chitin biosynthesis pathway, with blue representing low levels of expression and red as high. GFA1, glutamine-fructose-6-phosphate aminotransferase; GNA1, glucosamine-6-phosphate N-acetyltransferase 1; UGP1, UDP-N-acetylglucosamine pyrophosphorylase; PCM, phosphoacetylglucosamine mutase; CHS, chitin synthase; CDA, chitin deacetylase; ACS, acetyl-CoA synthetase. The significantly lower expression levels of chitin synthases compared to the rest of the pathway leading to UDP-N-acetylglucosamine production suggest that chitin synthesis is not very active in this sample, consistent with the low expression of other enzymes involved in spore wall formation

Text mining of the figure suggests these Homo sapiens genes: UGP2, MFAP1, PCM1, CDA, LYST
